uridine 5''-diphospho-one (cpd15660) in ModelSEED biochemistry

formula C15H22N3O16P2, charge -1, mass 562.0

BiGG udpLa4fn

Formed in:
- 10-Formyltetrahydrofolate + uridine 5''-diphospho- <=> Tetrahydrofolate + uridine 5''-diphospho-one (rxn10381)
Consumed in:
- Undecaprenylphosphate + uridine 5''-diphospho-one <=> UDP + H+ + undecaprenyl phosphate-4-amino-4-formyl-L-arabinose (rxn10382)